Possible Homo sapiens genes, matched automatically to the figure's text: COMT, TH, CLOCK

Caption: GABAergic synapse signaling pathway, with the enriched target genes highlighted in red. The pathway plot was generated by KEGG (Kyoto encyclopedia of genes and genomes, https://www.kegg.jp/pathway/rno04727). Our thanks to Kanehisa Laboratories for permission to use and adapt it
Paper: Effects of propofol and etomidate anesthesia on cardiovascular miRNA expression: the different profiles?. Youxiu Yao, et al. BMC Anesthesiol. 2018;18:149. PMC6199805, Fig. 5
Pathway figure: GABAergic synapse signaling pathway, with the enriched target genes highlighted in red
